EC 3.2.1.4: cellulase (BRENDA) (part 35 of 49)
Reaction: endohydrolysis of (1->4)-beta-D-glucosidic linkages in cellulose, lichenin and cereal beta-D-glucans

Temperature optimum (continued):
- 50 °C; Humicola insolens, Talaromyces funiculosus, Aspergillus candidus, Irpex lacteus, Trichoderma viride, Bacillus cellulyticus K-12, Niallia circulans, Trichoderma sp., Bacillus sp. (in: Bacteria), Lyrodus pedicellatus, Trametes hirsuta, Bacillus subtilis, Bacillus mycoides, Batocera horsfieldi, Bacillus pumilus, Sclerotinia sclerotiorum, Aspergillus fumigatus, Trichoderma koningii, Acetivibrio thermocellus, Thermothelomyces thermophilus, Paenibacillus sp. M33, Paenibacillus sp. X4, Bellamya chinensis laeta, Ampullaria crossean, uncultured microorganism, Fomitopsis palustris, Cellulomonas fimi, Amphobotrys ricini [Hayashida 1988, Lachke 1988, Sahasrabudhe 1987, Ortega 1985, Kanda 1980, Okada 1976, Lee 1999, Kim 1995, Sul 2004, Kim 2005, Xu 2004, Liu 2006a, Nozaki 2007, Li 2008b, Balasubramanian 2012, Xia 2013, Balasubramanian 2014, Harshvardhan 2013, Chahed 2014, Cherian 2015, Kowsalya 2014, Ge 2015, Zafar 2014, Fernandes 2016, Phadtare 2017]
- 50 °C; further papers [Kanchanadumkerng 2017, Lee 2018, Ueda 2016, Su 2017, Cheng 2016, Cha 2018, Saxena 2018, Silva 2018, Ma 2020]
- 50 °C (CMCase 2); Streptomyces reticuli [Wachinger 1989]
- 50 °C (Cel5A wild-type and M44-11 mutant); Bacillus subtilis [Lin 2009]
- 50 °C (assay at); Thermobifida fusca, Melanocarpus albomyces, Trichoderma reesei, Bacillus licheniformis, Trichoderma harzianum, Pyrococcus horikoshii, Trichoderma asperellum [Li 2008a, Szijarto 2008, Du 2010, Deng 2010, Ximenes 2010, Colussi 2010, Ximenes 2011, Kim 2010a, Loc 2016]
- 50 °C (both carboxymethycellulase and avicelase acitivity); Humicola insolens [Hayashida 1980]
- 50 °C (carboxymethyl cellulase activity of the fusion enzyme (EG-M-Xyn) of endoglucanase (cellulase) from Teleogryllus emma and xylanase from Thermomyces lanuginosus and of the parental endoglucanase); Teleogryllus emma [Chen 2018b]
- 50 °C (cellulase II-B); Trichoderma viride [Okada 1975a]
- 50 °C (crude enzyme); Haloarcula sp. [Li 2013b]
- 50 °C (crude enzyme extract); Brevibacillus sp. [Liang 2009]
- 50 °C (endoglucanase B and C); Athelia rolfsii [Lachke 1988]
- 50 °C (endoglucanase III); Neurospora crassa [Yazdi 1990]
- 50 °C (endoglucanase V and VI); Trichoderma viride [Beldman 1985]
- 50 °C (hydrolysis of carboxymethyl cellulose); Ampullaria crossean [Wang 2003]
- 50 °C (hydrolysis of carboxymethylcellulose and avicel); Irpex lacteus [Kanda 1976]
- 50 °C (in vivo assay at); Thermochaetoides thermophila [Li 2018b]
- 50 °C (mutant CtGH5 F194A); Acetivibrio thermocellus [Nath 2019]
- 50 °C (native protein); Sclerotinia sclerotiorum [Chahed 2018]
- 50 °C (optimum without NaCl. Enzyme activity increases approximately 6fold at 60°C with 0.2 M NaCl compared to that at 50°C without NaCl in 0.1 M glycine-NaOH buffer (pH 9.0)); Salipaludibacillus agaradhaerens [Hirasawa 2006]
- 50 °C (pH 8.0, substrate: carboxymethylcellulose); Bacillus amyloliquefaciens [Lee 2008]
- 50 °C (substrate: carboxymethyl cellulose, endo-beta-1,4-glucanase EG45); Ampullaria crossean [Li 2005]
- 50-60 °C; Phanerodontia chrysosporium [Huy 2016a]
- 50-60 °C (substrate: carboxymethyl cellulose, endo-beta-1,4-glucanase EG27); Ampullaria crossean [Li 2005]
- 52 °C; Trichoderma reesei [Sprey 1992]
- 52 °C (hydrolysis of carboxymethylcellulose, endoglucanase Z); Dickeya chrysanthemi [Robson 1989]
- 55 °C; Streptomyces lividans, Dickeya chrysanthemi, Beltraniella portoricensis, Mucor circinelloides, uncultured microorganism, Apriona germari, Gymnascella citrina, Aspergillus oryzae, Artemia salina, Aspergillus fumigatus, Actinomyces sp. 40, Thermochaetoides thermophila, Aspergillus terreus, uncultured bacterium [Kluepfel 1986, Garsoux 2004, Baba 2005, Saha 2004, Feng 2007, Wei 2006, Jabbar 2008, Javed 2008, Zin 2014, Mehboob 2014, Kim 2016a, Maheshwari 2000, Vandamme 1982, Segato 2017, Hua 2018, Zhao 2021]
- 55 °C (RCE1 and RCE2); Rhizopus arrhizus [Murashima 2002]
- 55 °C (carboxymethylcellulose-degrading activity); Ruminococcus albus [Watanabe 1992]
- 55 °C (endoglucanase I and II); Neurospora crassa [Yazdi 1990]
- 55 °C (for CTendo7's xylanase activity and endoglucanase activity); Thermochaetoides thermophila [Hua 2018]
- 55 °C (high level of activity is produced when organism is grown at 55°C); Bacillus sp. (in: Bacteria) [Saleem 2008]
- 55 °C (hydrolysis of carboxymethylcellulose); Niallia circulans, Volvariella volvacea [Hakamada 2002, Ding 2001]
- 55 °C (hydrolysis of cotton); Thermochaetoides thermophila [Goksoyr 1980]
- 55 °C (hydrolysis of filter paper); Aspergillus terreus [Garg 1982]
- 55 °C (presence of 2.5 M NaCl); Bacillus sp. (in: Bacteria) [Zhang 2012]
- 55 °C (recombinant enzyme); Aspergillus glaucus [Li 2018a]
- 58 °C (endoglucanase E2); Thermobifida fusca [Robson 1989]
- 60 °C; Bacillus subtilis, Trichoderma viride, Streptomyces sp., Thermochaetoides thermophila, Cellulomonas flavigena, Staphylotrichum coccosporum, Bursaphelenchus xylophilus, Bispora sp. MEY-1, uncultured rumen bacterium, Haloarcula sp., Rhizopus arrhizus, Trichoderma reesei, Acinetobacter sp. KKU44, Thermothelomyces thermophilus, Neurospora crassa, Aspergillus fischeri, Humicola insolens, Trichoderma atroviride, Thermothielavioides terrestris, Bacillus licheniformis, Bacillus sp. SR22 [Robson 1989, Yoshigi 1988, Park 2001, Li 2003a, Mejia-Castillo 2008, Koga 2008, Shibuya 2008, Luo 2010, Bao 2011, Li 2013a, Kupski 2014, Rawat 2012, Poomai 2014, Bala 2016, Kadowaki 2015, Liu 2015, Ganju 1990, Raza 2009, Arifoglu 2000, Li 2003b, Huang 2017, Gao 2017, de Araujo 2019, Dos Santos 2018]
- 60 °C (50-70, determnined at 30-80°C, pH 6 for 30 min); Phialophora sp. CGMCC 3328 [Zhao 2012]
- 60 °C (51000 Da subunit from the multicomponent cellulase complexes); Acetivibrio thermocellus [Mori 1992]
- 60 °C (CMCase I); Robillarda sp. [Yoshigi 1988]
- 60 °C (S78 mutant); Bacillus subtilis [Lin 2009]
- 60 °C (assay at); Bacillus subtilis, Bacillus sp. (in: Bacteria), Thermoascus aurantiacus, Geobacillus thermodenitrificans [Wang 2009a, Saleem 2008, Shepherd 1981, Daas 2018]
- 60 °C (catalytic domain); Streptomyces rochei [Irdani 1996]
- 60 °C (cellulase I); Fusarium verticillioides [Matsumoto 1974]
- 60 °C (cellulase IIa); Trichoderma viride [Okada 1975a]
- 60 °C (endoglucanase 1b); Acetivibrio thermocellus [Halliwell 1989]
- 60 °C (endoglucanase EG28); Chrysosporium lucknowense [Bukhtojarov 2004a]
- 60 °C (endoglucanase EG60); Chrysosporium lucknowense [Bukhtojarov 2004b]
- 60 °C (endoglucanase I, II, and III); Trichoderma viride [Beldman 1985]
- 60 °C (enzyme MgCel6A exhibits maximum activity at 85°C and pH 5.0 on carboxymethyl cellulose (CMC), but in prolonged incubations with the industrial substrate, the highest yields are obtained at 60°C, pH 6.0); uncultured bacterium [Jensen 2018]
- 60 °C (enzyme form EGD); Acetivibrio thermocellus [Robson 1989]
- 60 °C (free and immobilized enzyme); Trichoderma reesei [Busto 1998]
- 60 °C (highest efficiency is observed at); Trichoderma reesei [Tebeka 2009]
- 60 °C (hydrolysis of carboxymethylcellulose); Ruminiclostridium josui, Aspergillus terreus [Fujino 1989, Garg 1982]
- 60 °C (mutant lacking the IgG-like domain); Alicyclobacillus acidocaldarius [Younesi 2016]
- 60 °C (optimum with 0.2 M NaCl. Enzyme activity increases approximately 6fold at 60°C with 0.2 M NaCl compared to that at 50°C without NaCl in 0.1 M glycine-NaOH buffer (pH 9.0)); Salipaludibacillus agaradhaerens [Hirasawa 2006]
- 60 °C (recombinant enzyme); Ruminiclostridium josui, Volvariella volvacea [Fujino 1991, Li 2018c]
- 60 °C (recombinant protein); Sclerotinia sclerotiorum [Chahed 2018]
- 60 °C (recombinant wild-type and mutant enzymes); Streptomyces sp. G12 [Cecchini 2018]

References:
[Kluepfel 1986] Kluepfel, D.; Shareck, F.; Mondou, F.; Morosoli, R. Characterization of cellulase and xylanase activities of Streptomyces lividans (1986), Appl. Microbiol. Biotechnol., 24, 230-234.
[Hayashida 1988] Hayashida, S.; Ohta, K.; Mo, K. Cellulases of Humicola insolens and Humicola grisea (1988), Methods Enzymol., 160, 323-332.
[Beldman 1985] Beldman, G.; Searle-Van Leeuwen, M.F.; Rombouts, F.M.; Voragen, F.G.J. The cellulase of Trichoderma viride. Purification, characterization and comparison of all detectable endoglucanases, exoglucanases and beta-glucosidases (1985), Eur. J. Biochem., 146, 301-308.
[Mori 1992] Mori, Y. Purification and characterization of an endoglucanase from the cellulosomes (multicomponent cellulase complexes) of Clostridium thermocellum (1992), Biosci. Biotechnol. Biochem., 56, 1198-1203.
[Yazdi 1990] Yazdi, M.T.; Radford, A.; Keen, J.N.; Woodward, J.R. Cellulase production by Neurospora crassa: purification and characterization of cellulolytic enzymes (1990), Enzyme Microb. Technol., 12, 120-123.
[Halliwell 1989] Halliwell, G.; Halliwell, N. Cellulolytic enzyme components of the cellulase complex of Clostridium thermocellum (1989), Biochim. Biophys. Acta, 992, 223-229.
[Robson 1989] Robson, L.M.; Chambliss, G.H. Cellulases of bacterial origin (1989), Enzyme Microb. Technol., 11, 626-644.
[Wachinger 1989] Wachinger, G.; Bronnenmeier, K.; Staudenbauer, W.L.; Schrempf, H. Identification of mycelium-associated cellulase from Streptomyces reticuli (1989), Appl. Environ. Microbiol., 55, 2653-2657.
[Fujino 1989] Fujino, T.; Sukhumavasi, J.; Sasaki, T.; Ohmiya, K.; Shimizu, S. Purification and properties of an endo-1,4-beta-glucanase from Clostridium josui (1989), J. Bacteriol., 171, 4076-4079.
[Fujino 1991] Fujino, T.; Ohmiya, K. Cloning of the celB gene encoding endo-1,4-beta-glucanase-2 from Clostridium josui in Escherichia coli and the properties of the translated product (1991), J. Ferment. Bioeng., 72, 422-425.
[Sprey 1992] Sprey, B.; Uelker, A. Isolation and properties of a low molecular mass endoglucanase from Trichoderma reesei (1992), FEMS Microbiol. Lett., 92, 253-258.
[Lachke 1988] Lachke, A.H.; Deshpande, M.V. Sclerotium rolfsii: status in cellulase research (1988), FEMS Microbiol. Rev., 54, 177-194.
[Irdani 1996] Irdani, T.; Perito, B.; Mastromei, G. Characterization of a Streptomyces rochei endoglucanase (1996), Ann. N. Y. Acad. Sci., 782, 173-181.
[Yoshigi 1988] Yoshigi, N.; Taniguchi, H.; Sasaki, T. Purification and properties of a new endo-cellulase from Robillarda sp. Y-20 (1988), Agric. Biol. Chem., 52, 1389-1396.
[Sahasrabudhe 1987] Sahasrabudhe, N.A.; Lachke, A.H.; Ranjekar, P.K. Characterization of the purified multifunctional cellulase component of Penicillium funiculosum (1987), Biotechnol. Lett., 9, 881-886.
[Ortega 1985] Ortega, J. Some characteristics of the cellulase of Aspergillus candidus (1985), Biotechnol. Lett., 7, 109-112.
[Garg 1982] Garg, S.K.; Neelakantan, S. Studies on the properties of cellulase enzyme from Aspergillus terreus GN1 (1982), Biotechnol. Bioeng., 24, 737-742.
[Goksoyr 1980] Goksoyr, J.; Eriksen, J. Cellulases (1980), Econ. Microbiol., 5, 283-330.
[Kanda 1980] Kanda, T.; Wakabayashi, K.; Nisizawa, K. Purification and properties of a lower-molecular-weight endo-cellulase from Irpex lacteus (Polyporus tulipiferae) (1980), J. Biochem., 87, 1625-1634.
[Okada 1975a] Okada, G. Enzymatic studies on a cellulase system of Trichoderma viride. II. Purification and properties of two cellulases (1975), J. Biochem., 77, 33-42.
[Okada 1976] Okada, G. Enzymatic studies on a cellulase system of Trichoderma viride. IV. Purification and properties of a less-random type cellulase (1976), J. Biochem., 80, 913-922.
[Kanda 1976] Kanda, T.; Wakabayashi, K.; Nisizawa, K. Purification and properties of an endo-cellulase of avicelase type from Irpex lacteus (Polyporus tulipiferae) (1976), J. Biochem., 79, 977-988.
[Matsumoto 1974] Matsumoto, K.; Endo, Y.; Tamiya, N.; Kano, M.; Miyauchi, K.; Abe, J. Studies on cellulase produced by the phytopathogens. Purification and enzymatic properties of cellulase of Fusarium moniliforme (1974), J. Biochem., 76, 563-572.
[Busto 1998] Busto, M.D.; Ortega, N.; Perez-Mateos, M. Characterization of microbial endo-beta-glucanase immobilized in alginate beads (1998), Acta Biotechnol., 18, 189-200.
[Lee 1999] Lee, T.K.; Kim, C.H. Molecular cloning and expression of an endo-beta-1,4-D-glucanase I (avicelase I) gene from Bacillus cellulolyticus K-12 and characterization of the recombinant enzyme (1999), Appl. Biochem. Biotechnol., 80, 121-125.
[Watanabe 1992] Watanabe, Y.; Moriyama, R.; Matsuda, T.; Shimizu, S.; Ohmiya, K. Purification and properties of the endo-1,4-beta-glucanase III from Ruminococcus albus (1992), J. Ferment. Bioeng., 73, 54-57.
[Kim 1995] Kim, C.H. Characterization and substrate specificity of an endo-beta-1,4-D-glucanase I (avicelase I) from an extracellular multienzyme complex of Bacillus circulans (1995), Appl. Environ. Microbiol., 61, 959-965.
[Park 2001] Park, C.s.; Kawaguchi, T.; Sumitani, J.i.; Arai, M. Purification and characterization of cellulases (CBH I and EGL 1) produced by thermophilic microorganism Streptomyces sp. M23 (2001), Appl. Biol. Sci., 7, 27-35.
[Hakamada 2002] Hakamada, Y.; Endo, K.; Takizawa, S.; Kobayashi, T.; Shirai, T.; Yamane, T.; Ito, S. Enzymatic properties, crystallization, and deduced amino acid sequence of an alkaline endoglucanase from Bacillus circulans (2002), Biochim. Biophys. Acta, 1570, 174-180.
[Murashima 2002] Murashima, K.; Nishimura, T.; Nakamura, Y.; Koga, J.; Moriya, T.; Sumida, N.; Yaguchi, T.; Kono, T. Purification and characterization of new endo-1,4-beta-D-glucanases from Rhizopus oryzae (2002), Enzyme Microb. Technol., 30, 319-326.
[Li 2003a] Li, D.C.; Lu, M.; Li, Y.L.; Lu, J. Purification and characterization of an endocellulase from the thermophilic fungus Chaetomium thermophilum CT2 (2003), Enzyme Microb. Technol., 33, 932-937.
[Ding 2001] Ding, S.J.; Ge, W.; Buswell, J.A. Endoglucanase I from the edible straw mushroom,Volvariella volvacea: purification, characterization, cloning and expression (2001), Eur. J. Biochem., 268, 5687-5695.
[Wang 2003] Wang, J.; Ding, M.; Li, Y.H.; Chen, Q.X.; Xu, G.J.; Zhao, F.K. A monovalent anion affected multi-functional cellulase EGX from the mollusca,Ampullaria crossean (2003), Protein Expr. Purif., 31, 108-114.
[Li 2005] Li, Y.H.; Guo, R.; Yin, Q.Y.; Ding, M.; Zhang, S.L.; Xu, G.J.; Zhao, F.K. Purification and characterization of two endo-beta-1,4-glucanases from mollusca, Ampullaria crossean (2005), Acta Biochim. Biophys. Sin., 37, 702-708.
[Sul 2004] Sul, O.J.; Kim, J.H.; Park, S.J.; Son, Y.J.; Park, B.R.; Chung, D.K.; Jeong, C.S.; Han, I.S. Characterization and molecular cloning of a novel endoglucanase from Trichoderma sp. C-4 (2004), Appl. Microbiol. Biotechnol., 66, 63-70.
[Garsoux 2004] Garsoux, G.; Lamotte, J.; Gerday, C.; Feller, G. Kinetic and structural optimization to catalysis at low temperatures in a psychrophilic cellulase from the Antarctic bacterium Pseudoalteromonas haloplanktis (2004), Biochem. J., 384, 247-253.
[Bukhtojarov 2004a] Bukhtojarov, F.E.; Ustinov, B.B.; Salanovich, T.N.; Antonov, A.I.; Gusakov, A.V.; Okunev, O.N.; Sinitsyn, A.P. Cellulase complex of the fungus Chrysosporium lucknowense: isolation and characterization of endoglucanases and cellobiohydrolases (2004), Biochemistry, 69, 542-551.
[Bukhtojarov 2004b] Bukhtojarov, F.E.; Ustinov, B.B.; Salanovich, T.N.; Antonov, A.I.; Gusakov, A.V.; Okunev, O.N.; Sinitsyn, A.P. Cellulase complex of the fungus Chrysosporium lucknowense: isolation and characterization of endoglucanases and cellobiohydrolases (2004), Biokhimiya, 69, 542-551.
[Baba 2005] Baba, Y.; Shimonaka, A.; Koga, J.; Murashima, K.; Kubota, H.; Kono, T. Purification and characterization of a new endo-1,4-beta-D-glucanase from Beltraniella portoricensis (2005), Biosci. Biotechnol. Biochem., 69, 1198-1201.
[Kim 2005] Kim, J.Y.; Hur, S.H.; Hong, J.H. Purification and characterization of an alkaline cellulase from a newly isolated alkalophilic Bacillus sp. HSH-810 (2005), Biotechnol. Lett., 27, 313-316.
[Xu 2004] Xu, P.; Distel, D.L. Purification and characterization of an endo-1,4-beta-D-glucanase from the cellulolytic system of the wood-boring marine mollusk Lyrodus pedicellatus (Bivalvia: Teredinidae) (2004), Mar. Biol., 144, 947-953.
[Saha 2004] Saha, B.C. Production, purification and properties of endoglucanase from a newly isolated strain of Mucor circinelloides (2004), Proc. Biochem., 39, 1871-1876.
[Hirasawa 2006] Hirasawa, K.; Uchimura, K.; Kashiwa, M.; Grant, W.D.; Ito, S.; Kobayashi, T.; Horikoshi, K. Salt-activated endoglucanase of a strain of alkaliphilic Bacillus agaradhaerens (2006), Antonie van Leeuwenhoek, 89, 211-219.
[Feng 2007] Feng, Y.; Duan, C.J.; Pang, H.; Mo, X.C.; Wu, C.F.; Yu, Y.; Hu, Y.L.; Wei, J.; Tang, J.L.; Feng, J.X. Cloning and identification of novel cellulase genes from uncultured microorganisms in rabbit cecum and characterization of the expressed cellulases (2007), Appl. Microbiol. Biotechnol., 75, 319-328.
[Liu 2006a] Liu, J.; Xia, W. Purification and characterization of a bifunctional enzyme with chitosanase and cellulase activity from commercial cellulase (2006), Biochem. Eng. J., 30, 82-87.
[Lee 2008] Lee, Y.J.; Kim, B.K.; Lee, B.H.; Jo, K.I.; Lee, N.K.; Chung, C.H.; Lee, Y.C.; Lee, J.W. Purification and characterization of cellulase produced by Bacillus amyoliquefaciens DL-3 utilizing rice hull (2008), Biores. Technol., 99, 378-386.
[Nozaki 2007] Nozaki, K.; Seki, T.; Matsui, K.; Mizuno, M.; Kanda, T.; Amano, Y. Structure and characteristics of an endo-beta-1,4-glucanase, isolated from Trametes hirsuta, with high degradation to crystalline cellulose (2007), Biosci. Biotechnol. Biochem., 71, 2375-2382.
[Mejia-Castillo 2008] Mejia-Castillo, T.; Hidalgo-Lara, M.E.; Brieba, L.G.; Ortega-Lopez, J. Purification, characterization and modular organization of a cellulose-binding protein, CBP105, a processive beta-1,4-endoglucanase from Cellulomonas flavigena (2008), Biotechnol. Lett., 30, 681-687.
[Wei 2006] Wei, Y.D.; Lee, K.S.; Gui, Z.Z.; Yoon, H.J.; Kim, I.; Zhang, G.Z.; Guo, X.; Sohn, H.D.; Jin, B.R. Molecular cloning, expression, and enzymatic activity of a novel endogenous cellulase from the mulberry longicorn beetle, Apriona germari (2006), Comp. Biochem. Physiol. B, 145B, 220-229.
[Jabbar 2008] Jabbar, A.; Rashid, M.H.; Javed, M.R.; Perveen, R.; Malana, M.A. Kinetics and thermodynamics of a novel endoglucanase (CMCase) from Gymnoascella citrina produced under solid-state condition (2008), J. Ind. Microbiol. Biotechnol., 35, 515-524.
[Javed 2008] Javed, M.R.; Rashid, M.H.; Nadeem, H.; Riaz, M.; Perveen, R. Catalytic and Thermodynamic Characterization of Endoglucanase (CMCase) from Aspergillus oryzae cmc-1 (2008), Appl. Biochem. Biotechnol., 157, 483-497.
[Koga 2008] Koga, J.; Baba, Y.; Shimonaka, A.; Nishimura, T.; Hanamura, S.; Kono, T. Purification and characterization of a new family 45 endoglucanase, STCE1, from Staphylotrichum coccosporum and its overproduction in Humicola insolens (2008), Appl. Environ. Microbiol., 74, 4210-4217.
[Lin 2009] Lin, L.; Meng, X.; Liu, P.; Hong, Y.; Wu, G.; Huang, X.; Li, C.; Dong, J.; Xiao, L.; Liu, Z. Improved catalytic efficiency of endo-beta-1,4-glucanase from Bacillus subtilis BME-15 by directed evolution (2009), Appl. Microbiol. Biotechnol., 82, 671-679.
[Wang 2009a] Wang, Y.; Yuan, H.; Wang, J.; Yu, Z. Truncation of the cellulose binding domain improved thermal stability of endo-beta-1,4-glucanase from Bacillus subtilis JA18 (2009), Biores. Technol., 100, 345-349.
[Shibuya 2008] Shibuya, H.; Kikuchi, T. Purification and characterization of recombinant endoglucanases from the pine wood nematode Bursaphelenchus xylophilus (2008), Biosci. Biotechnol. Biochem., 72, 1325-1332.
[Li 2008a] Li, Y.; Wilson, D.B. Chitin binding by Thermobifida fusca cellulase catalytic domains (2008), Biotechnol. Bioeng., 100, 644-652.
[Szijarto 2008] Szijarto, N.; Siika-Aho, M.; Tenkanen, M.; Alapuranen, M.; Vehmaanperae, J.; Reczey, K.; Viikari, L. Hydrolysis of amorphous and crystalline cellulose by heterologously produced cellulases of Melanocarpus albomyces (2008), J. Biotechnol., 136, 140-147.
[Tebeka 2009] Tebeka, I.R.; Silva, A.G.; Petri, D.F. Hydrolytic activity of free and immobilized cellulase (2009), Langmuir, 25, 1582-1587.
[Li 2008b] Li, W.; Zhang, W.W.; Yang, M.M.; Chen, Y.L. Cloning of the thermostable cellulase gene from newly isolated Bacillus subtilis and its expression in Escherichia coli (2008), Mol. Biotechnol., 40, 195-201.
[Saleem 2008] Saleem, M.; Akhtar, M.S.; Yasmin, R.; Zahid, M.; Malik, N.N.; Afzal, M.; Rajoka, M.I. Production, purification and characterization of beta-1,4-endoglucanase from a novel bacterial strain CTP-09 of a Bacillus sp (2008), Protein Pept. Lett., 15, 402-410.
[Du 2010] Du, F.; Wolger, E.; Wallace, L.; Liu, A.; Kaper, T.; Kelemen, B. Determination of product inhibition of CBH1, CBH2, and EG1 using a novel cellulase activity assay (2010), Appl. Biochem. Biotechnol., 161, 313-317.
[Luo 2010] Luo, H.; Yang, J.; Yang, P.; Li, J.; Huang, H.; Shi, P.; Bai, Y.; Wang, Y.; Fan, Y.; Yao, B. Gene cloning and expression of a new acidic family 7 endo-beta-1,3-1,4-glucanase from the acidophilic fungus Bispora sp. MEY-1 (2010), Appl. Microbiol. Biotechnol., 85, 1015-1023.
[Deng 2010] Deng, Y.; Fong, S.S. Influence of culture aeration on the cellulase activity of Thermobifida fusca (2010), Appl. Microbiol. Biotechnol., 85, 965-974.
[Ximenes 2010] Ximenes, E.; Kim, Y.; Mosier, N.; Dien, B.; Ladisch, M. Inhibition of cellulases by phenols (2010), Enzyme Microb. Technol., 46, 170-176.
[Liang 2009] Liang, Y.; Yesuf, J.; Schmitt, S.; Bender, K.; Bozzola, J. Study of cellulases from a newly isolated thermophilic and cellulolytic Brevibacillus sp. strain JXL (2009), J. Ind. Microbiol. Biotechnol., 36, 961-970.
[Bao 2011] Bao, L.; Huang, Q.; Chang, L.; Zhou, J.; Lu, H. Screening and characterization of a cellulase with endocellulase and exocellulase activity from yak rumen metagenome (2011), J. Mol. Catal. B, 73, 104-110.
[Colussi 2010] Colussi, F.; Textor, L.C.; Serpa, V.; Maeda, R.N.; Pereira, N.; Polikarpov, I. Purification, crystallization and preliminary crystallographic analysis of the catalytic domain of the extracellular cellulase CBHI from Trichoderma harzianum (2010), Acta Crystallogr. Sect. F, 66, 1041-1044.
[Ximenes 2011] Ximenes, E.; Kim, Y.; Mosier, N.; Dien, B.; Ladisch, M. Deactivation of cellulases by phenols (2011), Enzyme Microb. Technol., 48, 54-60.
[Kim 2010a] Kim, H.W.; Ishikawa, K. Complete saccharification of cellulose at high temperature using endocellulase and beta-glucosidase from Pyrococcus sp. (2010), J. Microbiol. Biotechnol., 20, 889-892.
[Li 2013a] Li, X.; Yu, H.Y. Characterization of a halostable endoglucanase with organic solvent-tolerant property from Haloarcula sp. G10 (2013), Int. J. Biol. Macromol., 62, 101-106.
[Li 2013b] Li, X.; Yu, H.Y. Halostable cellulase with organic solvent tolerance from Haloarcula sp. LLSG7 and its application in bioethanol fermentation using agricultural wastes (2013), J. Ind. Microbiol. Biotechnol., 40, 1357-1365.
[Balasubramanian 2012] Balasubramanian, N.; Toubarro, D.; Teixeira, M.; Simos, N. Purification and biochemical characterization of a novel thermo-stable carboxymethyl cellulase from Azorean isolate Bacillus mycoides S122C (2012), Appl. Biochem. Biotechnol., 168, 2191-2204.
[Kupski 2014] Kupski, L.; Pagnussatt, F.A.; Buffon, J.G.; Furlong, E.B. Endoglucanase and total cellulase from newly isolated Rhizopus oryzae and Trichoderma reesei: production, characterization, and thermal stability (2014), Appl. Biochem. Biotechnol., 172, 458-468.
[Zin 2014] Zin, H.W.; Park, K.H.; Choi, T.J. Purification and characterization of a carboxymethyl cellulase from Artemia salina (2014), Biochem. Biophys. Res. Commun., 443, 194-199.
[Zhang 2012] Zhang, G.; Li, S.; Xue, Y.; Mao, L.; Ma, Y. Effects of salts on activity of halophilic cellulase with glucomannanase activity isolated from alkaliphilic and halophilic Bacillus sp. BG-CS10 (2012), Extremophiles, 16, 35-43.
[Rawat 2012] Rawat, R.; Tewari, L. Purification and characterization of an acidothermophilic cellulase enzyme produced by Bacillus subtilis strain LFS3 (2012), Extremophiles, 16, 637-644.
[Xia 2013] Xia, D.; Wei, Y.; Zhang, G.; Zhao, Q.; Zhang, Y.; Xiang, Z.; Lu, C. cDNA cloning, expression, and enzymatic activity of a novel endogenous cellulase from the beetle Batocera horsfieldi (2013), Gene, 514, 62-68.
[Balasubramanian 2014] Balasubramanian, N.; Simoes, N. Bacillus pumilus S124A carboxymethyl cellulase; a thermo stable enzyme with a wide substrate spectrum utility (2014), Int. J. Biol. Macromol., 67, 132-139.
[Harshvardhan 2013] Harshvardhan, K.; Mishra, A.; Jha, B. Purification and characterization of cellulase from a marine Bacillus sp. H1666: A potential agent for single step saccharification of seaweed biomass (2013), J. Mol. Catal. B, 93, 51-56.
[Chahed 2014] Chahed, H.; Ezzine, A.; Mlouka, A.B.; Hardouin, J.; Jouenne, T.; Marzouki, M.N. Biochemical characterization, molecular cloning, and structural modeling of an interesting beta-1,4-glucanase from Sclerotinia sclerotiorum (2014), Mol. Biotechnol., 56, 340-350.
[Poomai 2014] Poomai, N.; Siripornadulsil, W.; Siripornadulsil, S. Cellulase enzyme production from agricultural waste by Acinetobacter sp. KKU44 (2014), Adv. Mater. Res., 931-932, 1106-1110.
[Mehboob 2014] Mehboob, N.; Asad, M.J.; Asgher, M.; Gulfraz, M.; Mukhtar, T.; Mahmood, R.T. Exploring thermophilic cellulolytic enzyme production potential of Aspergillus fumigatus by the solid-state fermentation of wheat straw (2014), Appl. Biochem. Biotechnol., 172, 3646-3655.
[Kim 2016a] Kim, S.C.; Kang, S.H.; Choi, E.Y.; Hong, Y.H.; Bok, J.D.; Kim, J.Y.; Lee, S.S.; Choi, Y.J.; Choi, I.S.; Cho, K.K. Cloning and characterization of an endoglucanase gene from Actinomyces sp. Korean Native Goat 40 (2016), Asian-Australas. J. Anim. Sci., 29, 126-133.
[Bala 2016] Bala, A.; Singh, B. Cost-effective production of biotechnologically important hydrolytic enzymes by Sporotrichum thermophile (2016), Bioprocess Biosyst. Eng., 39, 181-191.
[Cherian 2015] Cherian, E.; Kalpana, R.; Jayalakshmi, E. Producton of cellulase by Aspergillus fumigatus JCF using agro-based cellulosic waste and its usage in bioethanol synthesis (2015), Int. J. Energy Technol. Policy, 11, 294-302.
[Kowsalya 2014] Kowsalya, R.; Gurusamy, R. Optimization, purification and characterization of thermostable cellulase from Bacillus subtilis KG10 isolated from virgin forest of Kovai Kutralam, Coimbatore, India (2014), Int. J. Pharm. Bio. Sci., 5, B432-B448.
[Huy 2016a] Huy, N.D.1; Nguyen, C.L.; Park, H.S.; Loc, N.H.; Choi, M.S.; Kim, D.H.; Seo, J.W.; Park, S.M. Characterization of a novel manganese dependent endoglucanase belongs in GH family 5 from Phanerochaete chrysosporium (2016), J. Biosci. Bioeng., 121, 154-159.
[Ge 2015] Ge, F.; Shi, B.; Tang, Y.; zhu, L.; Tao, Y. Isolation, purification, and enzymatic properties of cellulase system in mutant strain Trichoderma koningii SG0026 (2015), Mod. Food Sci. Technol., 31, 149-155.
[Zafar 2014] Zafar, M.; Ahmed, S.; Khan, M.I.; Jamil, A. Recombinant expression and characterization of a novel endoglucanase from Bacillus subtilis in Escherichia coli (2014), Mol. Biol. Rep., 41, 3295-3302.
[Kadowaki 2015] Kadowaki, M.A.; Camilo, C.M.; Muniz, A.B.; Polikarpov, I. Functional characterization and low-resolution structure of an endoglucanase Cel45A from the filamentous fungus Neurospora crassa OR74A: thermostable enzyme with high activity toward lichenan and beta-glucan (2015), Mol. Biotechnol., 57, 574-588.
[Liu 2015] Liu, Y.; Dun, B.; Shi, P.; Ma, R.; Luo, H.; Bai, Y.; Xie, X.; Yao, B. A novel GH7 endo-beta-1,4-glucanase from Neosartorya fischeri P1 with good thermostability, broad substrate specificity and potential application in the brewing industry (2015), PLoS ONE, 10, e0137485.
[Ganju 1990] Ganju, R. K.; S. K. Murthy; P. J., Vithayathil Purification and functional characteristics of an endocellulase from Chaetomium thermophile var. coprophile (1990), Carbohydr. Res., 197, 245-255.
[Maheshwari 2000] Maheshwari, R.; Bharadwaj, G.; Bhat, M.K. Thermophilic fungi: their physiology and enzymes (2000), Microbiol. Mol. Biol. Rev., 64, 461-488.
[Zhao 2012] Zhao, J.; Shi, P.; Li, Z.; Yang, P.; Luo, H., Bai, Y., Wang, Y.; Yao, B. Two neutral thermostable cellulases from Phialophora sp. G5 act synergistically in the hydrolysis of filter paper (2012), Bioresour. Technol., 121, 404-410.
[Raza 2009] Raza, M.; Shafiq-Ur-Rehma, S. Production and characterization of endo-beta-1,4-glucanase from thermophilic fungus (2009), Afr. J. Biotechnol., 8, 3297-3302 .
[Hayashida 1980] Hayashida, S.; Yoshioka, H. Production and purification of thermostable cellulases from Humicola insolens YH-8 (1980), Agric. Biol. Chem., 44, 1721-1728 .
[Shepherd 1981] Shepherd, M.G.; Tong, C.C.; Cole, A.L. Substrate specificity and mode of action of the cellulases from the thermophilic fungus Thermoascus aurantiacus (1981), Biochem. J., 193, 67-74 .
[Arifoglu 2000] Arifoglu, N.; Oegel, Z.B. Avicel-adsorbable endoglucanase production by the thermophilic fungus Scytalidium thermophilum type culture Torula thermophila (2000), Enzyme Microb. Technol., 27, 560-569 .
[Li 2003b] Li, D.; Lu, M.; Li, Y.; Lu, J. Purification and characterization of an endocellulase from the thermophilic fungus Chaetomium thermophilum CT2 (2003), Enzyme Microb. Technol., 33, 932-937 .
[Vandamme 1982] Vandamme, E.J.; Logghe, J.; Geeraerts, H.A. Cellulase activity of a thermophilic Aspergillus fumigatus (Fresenius) strain (1982), J. Chem. Technol. Biotechnol., 32, 968-974 .
[Fernandes 2016] Fernandes, V.; Costa, M.; Ribeiro, T.; Serrano, L.; Cardoso, V.; Santos, H.; Lordelo, M.; Ferreira, L.; Fontes, C. 1,3-1,4-beta-Glucanases and not 1,4-beta-glucanases improve the nutritive value of barley-based diets for broilers (2016), Anim. Feed Sci. Technol., 211, 153-163 .
[Huang 2017] Huang, X.M.; Li, Q.Q.; Chen, X.L.; Fan, J.X.; Xu, X.H.; Sun, X.D.; Li, D.Y.; Zhao, H.X. Expression and characteristics of an endoglucanase from Trichoderma atroviride (TaEGII) in Saccharomyces cerevisiae (2017), Appl. Biochem. Biotechnol., 182, 1158-1170 .
[Segato 2017] Segato, F.; Dias, B.; Berto, G.L.; de Oliveira, D.M.; De Souza, F.H.M.; Citadini, A.P.; Murakami, M.T.; Damasio, A.R.L.; Squina, F.M.; Polikarpov, I. Cloning, heterologous expression and biochemical characterization of a non-specific endoglucanase family 12 from Aspergillus terreus NIH2624 (2017), Biochim. Biophys. Acta, 1865, 395-403 .
[Loc 2016] Loc, N.; Ngoc, L.; Quang, H.; Huy, N.; Luong, N. Cloning and expression of two genes coding endo-beta-1,4-glucanases from Trichoderma asperellum PQ34 in Pichia pastoris (2016), Chem. Papers, 70, 284-293 .
[Gao 2017] Gao, J.; Huang, J.W.; Li, Q.; Liu, W.; Ko, T.P.; Zheng, Y.; Xiao, X.; Kuo, C.J.; Chen, C.C.; Guo, R.T. Characterization and crystal structure of a thermostable glycoside hydrolase family 45 1,4-beta-endoglucanase from Thielavia terrestris (2017), Enzyme Microb. Technol., 99, 32-37 .
[Phadtare 2017] Phadtare, P.; Joshi, S.; Satyanarayana, T. Recombinant thermo-alkali-stable endoglucanase of Myceliopthora thermophila BJA (rMt-egl) Biochemical characteristics and applicability in enzymatic saccharification of agro-residues (2017), Int. J. Biol. Macromol., 104, 107-116 .
[Chahed 2018] Chahed, H.; Boumaiza, M.; Ezzine, A.; Marzouki, M.N. Heterologous expression and biochemical characterization of a novel thermostable Sclerotinia sclerotiorum GH45 endoglucanase in Pichia pastoris (2018), Int. J. Biol. Macromol., 106, 629-635 .
[Kanchanadumkerng 2017] Kanchanadumkerng, P.; Sakka, M.; Sakka, K.; Wiwat, C. Characterization of endoglucanase from Paenibacillus sp. M33, a novel isolate from a freshwater swamp forest (2017), J. Basic Microbiol., 57, 121-131 .
[Lee 2018] Lee, J.P.; Kim, Y.A.; Kim, S.K.; Kim, H. Characterization of a multimodular endo-beta-1,4-glucanase (Cel9K) from Paenibacillus sp. X4 with a potential additive for saccharification (2018), J. Microbiol. Biotechnol., 28, 588-596 .
[Younesi 2016] Younesi, F.; Pazhang, M.; Najavand, S.; Rahimizadeh, P.; Akbarian, M.; Mohammadian, M.; Khajeh, K. Deleting the Ig-like domain of Alicyclobacillus acidocaldarius endoglucanase Cel9A causes a simultaneous increase in the activity and stability (2016), Mol. Biotechnol., 58, 12-21 .
[Ueda 2016] Ueda, M.; Maruyama, T.; Kawasaki, K.; Nakazawa, M.; Sakaguchi, M. Purification, characterization, and gene cloning of a cold-adapted endo-1,4-beta-glucanase from Bellamya chinensis laeta (2016), Mol. Biotechnol., 58, 241-250 .
[Su 2017] Su, X.; Geng, X.; Fu, M.; Wu, Y.; Yin, L.; Zhao, F.; Chen, W. High-level expression and purification of a molluskan endoglucanase from Ampullaria crossean in Pichia pastoris (2017), Protein Expr. Purif., 139, 8-13 .
[Cheng 2016] Cheng, J.; Huang, S.; Jiang, H.; Zhang, Y.; Li, L.; Wang, J.; Fan, C. Isolation and characterization of a non-specific endoglucanase from a metagenomic library of goat rumen (2016), World J. Microbiol. Biotechnol., 32, 1-8 .
[Cecchini 2018] Cecchini, D.A.; Pepe, O.; Pennacchio, A.; Fagnano, M.; Faraco, V. Directed evolution of the bacterial endo-beta-1,4-glucanase from Streptomyces sp. G12 towards improved catalysts for lignocellulose conversion (2018), AMB Express, 8, 74 .
[Cha 2018] Cha, J.H.; Yoon, J.J.; Cha, C.J. Functional characterization of a thermostable endoglucanase belonging to glycoside hydrolase family 45 from Fomitopsis palustris (2018), Appl. Microbiol. Biotechnol., 102, 6515-6523 .
[de Araujo 2019] de Araujo, E.A.; de Oliveira Neto, M.; Polikarpov, I. Biochemical characterization and low-resolution SAXS structure of two-domain endoglucanase BlCel9 from Bacillus licheniformis (2019), Appl. Microbiol. Biotechnol., 103, 1275-1287 .
[Saxena 2018] Saxena, H.; Hsu, B.; de Asis, M.; Zierke, M.; Sim, L.; Withers, S.G.; Wakarchuk, W. Characterization of a thermostable endoglucanase from Cellulomonas fimi ATCC484 (2018), Biochem. Cell Biol., 96, 68-76 .
[Silva 2018] Silva, T.P.; de Albuquerque, F.S.; Dos Santos, C.W.V.; Franco, M.; Caetano, L.C.; Pereira, H.J.V. Production, purification, characterization and application of a new halotolerant and thermostable endoglucanase of Botrytis ricini URM 5627 (2018), Biores. Technol., 270, 263-269 .
[Nath 2019] Nath, P.; Dhillon, A.; Kumar, K.; Sharma, K.; Jamaldheen, S.B.; Moholkar, V.S.; Goyal, A. Development of bi-functional chimeric enzyme (CtGH1-L1-CtGH5-F194A) from endoglucanase (CtGH5) mutant F194A and ?-1,4-glucosidase (CtGH1) from Clostridium thermocellum with enhanced activity and structural integrity (2019), Biores. Technol., 282, 494-501 .
[Daas 2018] Daas, M.J.A.; Nijsse, B.; van de Weijer, A.H.P.; Groenendaal, B.W.A.J.; Janssen, F.; van der Oost, J.; van Kranenburg, R. Engineering Geobacillus thermodenitrificans to introduce cellulolytic activity; expression of native and heterologous cellulase genes (2018), BMC Biotechnol., 18, 42 .
[Li 2018a] Li, Z.; Pei, X.; Zhang, Z.; Wei, Y.; Song, Y.; Chen, L.; Liu, S.; Zhang, S.H. The unique GH5 cellulase member in the extreme halotolerant fungus Aspergillus glaucus CCHA is an endoglucanase with multiple tolerance to salt, alkali and heat prospects for straw degradation applications (2018), Extremophiles, 22, 675-685 .
[Chen 2018b] Chen, C.C.; Gao, G.J.; Kao, A.L.; Tsai, Z.C. Bi-functional fusion enzyme (EG-M-Xyn)EG-M-Xyn displaying endoglucanase and xylanase activities and its utility in improving lignocellulose degradation (2018), Int. J. Biol. Macromol., 111, 722-729 .
[Hua 2018] Hua, C.; Li, W.; Han, W.; Wang, Q.; Bi, P.; Han, C.; Zhu, L. Characterization of a novel thermostable GH7 endoglucanase from Chaetomium thermophilum capable of xylan hydrolysis (2018), Int. J. Biol. Macromol., 117, 342-349 .
[Dos Santos 2018] Dos Santos, Y.Q.; de Veras, B.O.; de Franca, A.F.J.; Gorlach-Lira, K.; Velasques, J.; Migliolo, L.; Dos Santos, E.A. A new salt-tolerant thermostable cellulase from a marine Bacillus sp. strain (2018), J. Microbiol. Biotechnol., 28, 1078-1085 .
[Li 2018b] Li, W.; Ji, P.; Zhou, Q.; Hua, C.; Han, C. Insights into the synergistic biodegradation of waste papers using a combination of thermostable endoglucanase and cellobiohydrolase from Chaetomium thermophilum (2018), Mol. Biotechnol., 60, 49-54 .
[Jensen 2018] Jensen, M.S.; Fredriksen, L.; MacKenzie, A.K.; Pope, P.B.; Leiros, I.; Chylenski, P.; Williamson, A.K.; Christopeit, T.; Ostby, H.; Vaaje-Kolstad, G.; Eijsink, V.G.H. Discovery and characterization of a thermostable two-domain GH6 endoglucanase from a compost metagenome (2018), PLoS ONE, 13, e0197862 .
[Li 2018c] Li, L.; Huang, C.; Zhao, F.; Deng, T.; Lin, Y.; Zheng, S.; Liang, S.; Han, S. Improved production and characterization of Volvariella volvacea endoglucanase 1 expressed in Pichia pastoris (2018), Protein Expr. Purif., 152, 107-113 .
[Ma 2020] Ma, L.; Aizhan, R.; Wang, X.; Yi, Y.; Shan, Y.; Liu, B.; Zhou, Y.; Lue, X. Cloning and characterization of low-temperature adapted GH5-CBM3 endo-cellulase from Bacillus subtilis 1AJ3 and their application in the saccharification of switchgrass and coffee grounds (2020), AMB Express, 10, 42.
[Zhao 2021] Zhao, X.; Liu, L.; Deng, Z.; Liu, S.; Yun, J.; Xiao, X.; Li, H. Screening, cloning, enzymatic properties of a novel thermostable cellulase enzyme, and its potential application on water hyacinth utilization (2021), Int. Microbiol., 24, 337-349.